A KEGG ortholog group

## Pathways
Bacterial chemotaxis (map02030)

## Functional classification
KEGG Orthology (KO) > Brite Hierarchies > Protein families: signaling and cellular processes > Bacterial motility proteins
Enzymes > 3. Hydrolases > 3.5  Acting on carbon-nitrogen bonds, other than peptide bonds > 3.5.1  In linear amides > 3.5.1.44  protein-glutamine glutaminase
Bacterial motility proteins > Flagellar system > Chemotaxis proteins > Two component system proteins

The ortholog described above: chemotaxis protein CheD
KEGG ortholog K03411
Symbol: cheD
EC: 3.5.1.44

## Genes in model organisms
Bacillus subtilis subsp. subtilis 168: cheD
Pseudomonas aeruginosa PAO1: PA0174

## Cross-references
COG: COG1871
GO: 0050568

## References
Szurmant H et al. Bacillus subtilis CheC and FliY are members of a novel class of CheY-P-hydrolyzing proteins in the chemotactic signal transduction cascade. J Biol Chem 279:21787-92 (2004) doi:10.1074/jbc.M311497200
Miller LD et al. Diversity in bacterial chemotactic responses and niche adaptation. Adv Appl Microbiol 66:53-75 (2009) doi:10.1016/S0065-2164(08)00803-4
